EC 1.8.98.2: sulfiredoxin (BRENDA) (part 1 of 2)
Synonyms: AtSrx, cysteine-sulfinic acid reductase, neoplastic progression 3, peroxiredoxin-(S-hydroxy-S-oxocysteine) reductase, protein cysteine sulfinic acid reductase, Srx, Srx1, Srxn1, sulfiredoxin, sulfiredoxin 1, sulfiredoxin-1, sulphiredoxin

J๖nsson, T.J.; Murray, M.S.; Johnson, L.C.; Poole, L.B.; Lowther, W.T. Structural basis for the retroreduction of inactivated peroxiredoxins by human sulfiredoxin (2005), Biochemistry, 44, 8634-8642.
Organisms: Homo sapiens
Protein: SRXN1 (Q9BYN0)
Natural substrates and products: peroxiredoxin-(S-hydroxy-S-oxocysteine) + ATP + 2 R-SH -> peroxiredoxin-(S-hydroxycysteine) + ADP + phosphate + R-S-S-R (repairs the inactivated forms of typical two-Cys peroxiredoxins implicated in hydrogen peroxide-mediated cell signaling)
Substrates and products: peroxiredoxin-(S-hydroxy-S-oxocysteine) + ATP + 2 R-SH -> peroxiredoxin-(S-hydroxycysteine) + ADP + phosphate + R-S-S-R (the ATP molecule is cleaved between the beta- and gamma-phosphate groups)
Crystal structure: crystals of the wild-type and SeMet forms of ET-hSrx were obtained by the vapor diffusion method. 1.65 A crystal structure of human Srx
Names used: peroxiredoxin-(S-hydroxy-S-oxocysteine) reductase; Srx; sulphiredoxin

Findlay, V.J.; Tapiero, H.; Townsend, D.M. Sulfiredoxin: a potential therapeutic agent? (2005), Biomed. Pharmacother., 59, 374-379.
Organisms: Homo sapiens
Natural substrates and products: peroxiredoxin-(S-hydroxy-S-oxocysteine) + ATP + 2 R-SH -> peroxiredoxin-(S-hydroxycysteine) + ADP + phosphate + R-S-S-R (antioxidant protein with a role in signaling through catalytic reduction of oxidative modifications. Srx also has a role in the reduction of glutathionylation a post-translational, oxidative modification that occurs on numerous proteins and has been implicated in a wide variety of pathologies, including Parkinsons disease. Unlike the reduction of peroxiredoxin overoxidation, Srx-dependent deglutathionylation appears to be nonspecific)

Chang, T.S.; Jeong, W.; Woo, H.A.; Lee, S.M.; Park, S.; Rhee, S.G. Characterization of mammalian sulfiredoxin and its reactivation of hyperoxidized peroxiredoxin through reduction of cysteine sulfinic acid in the active site to cysteine (2004), J. Biol. Chem., 279, 50994-51001.
Organisms: Homo sapiens, Mus musculus, Rattus norvegicus
Natural substrates and products: peroxiredoxin-(S-hydroxy-S-oxocysteine) + ATP + 2 R-SH -> peroxiredoxin-(S-hydroxycysteine) + ADP + phosphate + R-S-S-R (Srx is largely responsible for reduction of the Cys-SO2H of peroxiredoxin in A549 human cells) [Homo sapiens]
Substrates and products: no activity with CTP, UTP, dCTP, or dTTP [Homo sapiens]; peroxiredoxin-(S-hydroxy-S-oxocysteine) + ATP + 2 R-SH -> peroxiredoxin-(S-hydroxycysteine) + ADP + phosphate + R-S-S-R [Mus musculus, Rattus norvegicus]; peroxiredoxin-(S-hydroxy-S-oxocysteine) + ATP + 2 R-SH -> peroxiredoxin-(S-hydroxycysteine) + ADP + phosphate + R-S-S-R (both glutathione and thioredoxin are potential physiological electron donors) [Homo sapiens]; peroxiredoxin-(S-hydroxy-S-oxocysteine) + ATP + GSH -> peroxiredoxin-(S-hydroxycysteine) + ADP + phosphate + GSSG [Homo sapiens]; peroxiredoxin-(S-hydroxy-S-oxocysteine) + ATP + thioredoxin 1 <=> peroxiredoxin-(S-hydroxycysteine) + ADP + phosphate + thioredoxin 1 disulfide [Homo sapiens]; peroxiredoxin-(S-hydroxy-S-oxocysteine) + dATP + 2 R-SH -> peroxiredoxin-(S-hydroxycysteine) + dADP + phosphate + R-S-S-R (both glutathione and thioredoxin are potential physiological electron donors) [Homo sapiens]; peroxiredoxin-(S-hydroxy-S-oxocysteine) + dGTP + 2 R-SH -> peroxiredoxin-(S-hydroxycysteine) + GDP + phosphate + R-S-S-R (both glutathione and thioredoxin are potential physiological electron donors) [Homo sapiens]; peroxiredoxin-(S-hydroxy-S-oxocysteine) + GTP + 2 R-SH -> peroxiredoxin-(S-hydroxycysteine) + GDP + phosphate + R-S-S-R (both glutathione and thioredoxin are potential physiological electron donors) [Homo sapiens]
KM: 0.0012 mM for thioredoxin 1 [Homo sapiens]; 0.03 mM for ATP [Homo sapiens]; 1.8 mM for GSH [Homo sapiens]
Localisation: cytosol [Homo sapiens]
Source tissue: A-549 cell [Homo sapiens]; HeLa cell [Homo sapiens]; kidney [Homo sapiens]; lung [Homo sapiens]; spleen [Homo sapiens]; thymus [Homo sapiens]
Cloning: expression in Escherichia coli [Mus musculus, Homo sapiens, Rattus norvegicus]
Names used: Srx [Mus musculus, Homo sapiens, Rattus norvegicus]

Woo, H.A.; Jeong, W.; Chang, T.S.; Park, K.J.; Park, S.J.; Yang, J.S.; Rhee, S.G. Reduction of cysteine sulfinic acid by sulfiredoxin is specific to 2-Cys peroxiredoxins (2005), J. Biol. Chem., 280, 3125-3128.
Organisms: Rattus norvegicus
Natural substrates and products: peroxiredoxin-(S-hydroxy-S-oxocysteine) + ATP + 2 R-SH -> peroxiredoxin-(S-hydroxycysteine) + ADP + phosphate + R-S-S-R (reduction of Cys-SO2H by Srx is specific to 2-Cys peroxiredoxin isoforms. For proteins such as Prx VI and GAPDH, sulfinic acid formation might be an irreversible process that causes protein damage)
Substrates and products: peroxiredoxin-(S-hydroxy-S-oxocysteine) + ATP + 2 R-SH -> peroxiredoxin-(S-hydroxycysteine) + ADP + phosphate + R-S-S-R

Biteau, B.; Labarre, J.; Toledano, M.B. ATP-dependent reduction of cysteine-sulphinic acid by S. cerevisiae sulphiredoxin (2003), Nature, 425, 980-984.
Organisms: Saccharomyces cerevisiae
Natural substrates and products: peroxiredoxin-(S-hydroxy-S-oxocysteine) + ATP + 2 R-SH -> peroxiredoxin-(S-hydroxycysteine) + ADP + phosphate + R-S-S-R (sulphiredoxin is important for the antioxidant function of peroxiredoxins, and is likely to be involved in the repair of proteins containing cysteinesulphinic acid modifications, and in signalling pathways involving protein oxidation)
Substrates and products: peroxiredoxin-(S-hydroxy-S-oxocysteine) + ATP + 2 R-SH -> peroxiredoxin-(S-hydroxycysteine) + ADP + phosphate + R-S-S-R
Metals and ions: Mg2+ (required)
Purification: recombinant
Names used: sulphiredoxin

Lee, D.Y.; Park, S.J.; Jeong, W.; Sung, H.J.; Oho, T.; Wu, X.; Rhee, S.G.; Gruschus, J.M. Mutagenesis and modeling of the peroxiredoxin (Prx) complex with the NMR structure of ATP-bound human sulfiredoxin implicate aspartate 187 of Prx I as the catalytic residue in ATP hydrolysis (2006), Biochemistry, 45, 15301-15309.
Organisms: Homo sapiens
Protein: SRXN1 (Q9BYN0)
Substrates and products: peroxiredoxin-(S-hydroxy-S-oxocysteine) + ATP + 2 R-SH <=> peroxiredoxin-(S-hydroxycysteine) + ADP + phosphate + R-S-S-R
Molecular weight: 14000 Da
Names used: Srx

Findlay, V.J.; Townsend, D.M.; Morris, T.E.; Fraser, J.P.; He, L.; Tew, K.D. A novel role for human sulfiredoxin in the reversal of glutathionylation (2006), Cancer Res., 66, 6800-6806.
Organisms: Homo sapiens
Protein: SRXN1 (Q9BYN0)
Substrates and products: peroxiredoxin-(S-hydroxy-S-oxocysteine) + ATP + 2 R-SH -> peroxiredoxin-(S-hydroxycysteine) + ADP + phosphate + R-S-S-R
Variants: C99S (mutant created to show the importance of the cytosine residue in the deglutathionylation function of the protein)
Cloning: expressed in HEK293 cells and Escherichia coli
Purification: Ni2+-NTA column chromatography
Names used: Srx1; sulfiredoxin 1

Liu, X.P.; Liu, X.Y.; Zhang, J.; Xia, Z.L.; Liu, X.; Qin, H.J.; Wang, D.W. Molecular and functional characterization of sulfiredoxin homologs from higher plants (2006), Cell Res., 16, 287-296.
Organisms: Arabidopsis thaliana, Oryza sativa
Protein: SRX (Q8GY89) (ecotype Col-0) [Arabidopsis thaliana]
Substrates and products: peroxiredoxin-(S-hydroxy-S-oxocysteine) + ATP + 2 R-SH -> peroxiredoxin-(S-hydroxycysteine) + ADP + phosphate + R-S-S-R [Oryza sativa, Arabidopsis thaliana]
Localisation: chloroplast [Oryza sativa, Arabidopsis thaliana]
Source tissue: leaf [Oryza sativa, Arabidopsis thaliana]
Cloning: expressed in Saccharomyces cerevisiae [Oryza sativa, Arabidopsis thaliana]
Names used: Srx [Oryza sativa, Arabidopsis thaliana]

Jeong, W.; Park, S.J.; Chang, T.S.; Lee, D.Y.; Rhee, S.G. Molecular mechanism of the reduction of cysteine sulfinic acid of peroxiredoxin to cysteine by mammalian sulfiredoxin (2006), J. Biol. Chem., 281, 14400-14407.
Organisms: Homo sapiens
Substrates and products: peroxiredoxin-(S-hydroxy-S-oxocysteine) + ATP + 2 R-SH -> peroxiredoxin-(S-hydroxycysteine) + ADP + phosphate + R-S-S-R
Metals and ions: Mg2+
Activators (+): ATP
kcat: 0.003 s-1 for peroxiredoxin-(S-hydroxy-S-oxocysteine) (at 30°C)
Variants: C99A (Cys99 replaced by Ala); C99S (Cys99 replaced by Ser); D57N (Asp57 replaced by Asn); D79N (Asp60 replaced by Asn); H99N (His99 replaced by Asn); K60R (Lys60 replaced by Arg); R100M (Arg100 replaced by Met); R50M (Arg50 replaced by Met)
Molecular weight: 12000 Da (SDS-PAGE)
Names used: Srx

Jang, H.H.; Chi, Y.H.; Park, S.K.; Lee, S.S.; Lee, J.R.; Park, J.H.; Moon, J.C.; Lee, Y.M.; Kim, S.Y.; Lee, K.O.; Lee, S.Y. Structural and functional regulation of eukaryotic 2-Cys peroxiredoxins including the plant ones in cellular defense-signaling mechanisms against oxidative stress (2006), Physiol. Plant., 126, 549-559.
Organisms: Homo sapiens, Saccharomyces cerevisiae
Substrates and products: peroxiredoxin-(S-hydroxy-S-oxocysteine) + ATP + 2 R-SH <=> peroxiredoxin-(S-hydroxycysteine) + ADP + phosphate + R-S-S-R [Homo sapiens, Saccharomyces cerevisiae]
Cofactors: ATP [Homo sapiens, Saccharomyces cerevisiae]
Metals and ions: Mg2+ [Homo sapiens, Saccharomyces cerevisiae]
Names used: Srx1 [Homo sapiens, Saccharomyces cerevisiae]

Rey, P.; Becuwe, N.; Barrault, M.B.; Rumeau, D.; Havaux, M.; Biteau, B.; Toledano, M.B. The Arabidopsis thaliana sulfiredoxin is a plastidic cysteine-sulfinic acid reductase involved in the photooxidative stress response (2007), Plant J., 49, 505-514.
Organisms: Arabidopsis thaliana
Protein: SRX (Q8GY89) (ecotype Columbia; SRX (Q8GY89): ecotype Columbia)
Natural substrates and products: peroxiredoxin-(S-hydroxy-S-oxocysteine) + ATP + R-SH -> peroxiredoxin-(S-hydroxycysteine) + ADP + phosphate + R-S-S-R (AtSrx mutants exhibit an increased tolerance to photooxidative stress generated by high light combined with low temperature)
Substrates and products: peroxiredoxin-(S-hydroxy-S-oxocysteine) + ATP + 2 R-SH -> peroxiredoxin-(S-hydroxycysteine) + ADP + phosphate + R-S-S-R
Localisation: chloroplast; plastid
Molecular weight: 13910 Da
pI: 10.76
Cloning: transient expression of an AtSrx-GFP fusion in Nicotiana tabacum leaves
Names used: AtSrx; cysteine-sulfinic acid reductase; Srx

Roussel, X.; Bechade, G.; Kriznik, A.; Van Dorsselaer, A.; Sanglier-Cianferani, S.; Branlant, G.; Rahuel-Clermont, S. Evidence for the formation of a covalent thiosulfinate intermediate with peroxiredoxin in the catalytic mechanism of sulfiredoxin (2008), J. Biol. Chem., 283, 22371-22382.
Organisms: Saccharomyces cerevisiae
Substrates and products: peroxiredoxin-(S-hydroxy-S-oxocysteine) + dGTP + R-SH -> peroxiredoxin-(S-hydroxycysteine) + GDP + phosphate + R-S-S-R (formation of a covalent thiosulfinate peroxiredoxin-sulfiredoxin species as an intermediate on the catalytic pathway)

Joensson, T.J.; Tsang, A.W.; Lowther, W.T.; Furdui, C.M. Identification of intact protein thiosulfinate intermediate in the reduction of cysteine sulfinic acid in peroxiredoxin by human sulfiredoxin (2008), J. Biol. Chem., 283, 22890-22894.
Organisms: Homo sapiens
Protein: SRXN1 (Q9BYN0)
Substrates and products: peroxiredoxin-(S-hydroxy-S-oxocysteine) + ATP + GSH -> peroxiredoxin-(S-hydroxycysteine) + ADP + phosphate + GSSG (identification of intact protein thiosulfinate intermediate in the reduction of cysteine sulfinic acid in peroxiredoxin by human sulfiredoxin)

Soriano, F.X.; Leveille, F.; Papadia, S.; Higgins, L.G.; Varley, J.; Baxter, P.; Hayes, J.D.; Hardingham, G.E. Induction of sulfiredoxin expression and reduction of peroxiredoxin hyperoxidation by the neuroprotective Nrf2 activator 3H-1,2-dithiole-3-thione (2008), J. Neurochem., 107, 533-543.
Organisms: Rattus norvegicus
Source tissue: glial cell (cortical glial cell, in both neurons and glia, Nrf2 expression and treatment with chemopreventive Nrf2 activators, including 3H-1,2-dithiole-3-thione and sulforaphane, upregulate sulfiredoxin, an enzyme responsible for reducing hyperoxidized peroxiredoxins); neuron (cortical neuron, in both neurons and glia, Nrf2 expression and treatment with chemopreventive Nrf2 activators, including 3H-1,2-dithiole-3-thione and sulforaphane, upregulate sulfiredoxin, an enzyme responsible for reducing hyperoxidized peroxiredoxins)

Joensson, T.J.; Johnson, L.C.; Lowther, W.T. Structure of the sulphiredoxin-peroxiredoxin complex reveals an essential repair embrace (2008), Nature, 451, 98-101.
Organisms: Homo sapiens
Protein: SRXN1 (Q9BYN0)
Crystal structure: vapour diffusion method, 2.6 A crystal structure of the sulphiredoxinperoxiredoxin-I complex

Kim, H.; Kim, H.; Hong, S.; Rhee, S.G.; Jeong, W. A colorimetric assay for sulfiredoxin activity using inorganic phosphate measurement (2009), Anal. Biochem., 393, 36-40.
Organisms: Homo sapiens
Natural substrates and products: peroxiredoxin-(S-hydroxy-S-oxocysteine) + ATP + R-SH -> peroxiredoxin-(S-hydroxycysteine) + ADP + phosphate + R-S-S-R
Cofactors: ATP; glutathione; thioredoxin
Metals and ions: Mg2+
Inhibitors (-): screening for Srx inhibitors is carried out in an automated setup using 25000 chemicals
Variants: C99S (mutant, substitution of serine for Cys99 blocks the release of phosphate)
pH optimum: 7.5
Temperature optimum: 23 °C (malachite green assay at room temperature); 30 °C (kinetic assay)
Cloning: into the vector pET14b for expression in Escherichia coli BL21 cells
Purification: His-Srx proteins are purified from cell lysates by chromatography on a column on Ni-chelating Sepharose
Application: drug development (Srx may be a potential target for prevention or treatment of cancer, the colorimetric assay would be useful for high-throughput screening of Srx inhibitors as demonstrated)
Names used: Srx; sulfiredoxin

Singh, A.; Ling, G.; Suhasini, A.N.; Zhang, P.; Yamamoto, M.; Navas-Acien, A.; Cosgrove, G.; Tuder, R.M.; Kensler, T.W.; Watson, W.H.; Biswal, S. Nrf2-dependent sulfiredoxin-1 expression protects against cigarette smoke-induced oxidative stress in lungs (2009), Free Radic. Biol. Med., 46, 376-386.
Organisms: Homo sapiens, Mus musculus
Natural substrates and products: catalyzes the reduction of cysteine sulfinic acid to sulfenic acid in oxidized proteins and protects them from inactivation [Mus musculus, Homo sapiens]
Inhibitors (-): RNAi [Homo sapiens, Mus musculus]
Expression: down-regulated (disruption of Nrf2 signaling down-regulates the expression of Srx1) [Mus musculus, Homo sapiens]; up-regulated (Nrf2, nuclear factor erythroid-2-related factor, up-regulates Srx1 expression during oxidative stress caused by cigarette smoke exposure in the lungs) [Mus musculus, Homo sapiens]
Source tissue: A-549 cell [Homo sapiens]; BEAS-2B cell [Homo sapiens]; lung [Mus musculus, Homo sapiens]
Cloning: the 5' flanking region of the human Srx1 promoter region, -3664 - +19, is ligated into the vector pCR2.1 [Homo sapiens]
Application: medicine (oxidative stress results in protein oxidation and is involved in the pathogenesis of lung diseases such as chronic obstructive pulmonary disorder, COPD, in lungs from COPD patients the expression of Srx1 is dramatically decreased) [Mus musculus, Homo sapiens]
Names used: neoplastic progression 3 [Mus musculus, Homo sapiens]; Srx1 [Mus musculus, Homo sapiens]; sulfiredoxin-1 [Mus musculus, Homo sapiens]

Park, J.W.; Mieyal, J.J.; Rhee, S.G.; Chock, P.B. Deglutathionylation of 2-Cys peroxiredoxin is specifically catalyzed by sulfiredoxin (2009), J. Biol. Chem., 284, 23364-23374.
Organisms: Homo sapiens
Natural substrates and products: peroxiredoxin-(S-hydroxy-S-oxocysteine) + ATP + R-SH -> peroxiredoxin-(S-hydroxycysteine) + ADP + phosphate + R-S-S-R
Substrates and products: catalyzes the deglutathionylation of actin
Cofactors: ATP; glutathione
Metals and ions: Mg2+
Inhibitors (-): siRNA
Source tissue: A-549 cell; HeLa cell
Variants: H100N (Srx mutant); R101M (Srx mutant); Y92R (Srx mutant)
Cloning: for expression in Escherichia coli BL21DE3 cells
Names used: Srx; sulfiredoxin

Roussel, X.; Kriznik, A.; Richard, C.; Rahuel-Clermont, S.; Branlant, G. The catalytic mechanism of Sulfiredoxin from Saccharomyces cerevisiae passes through an oxidized disulfide Sulfiredoxin intermediate that is reduced by thioredoxin (2009), J. Biol. Chem., 284, 33048-33055.
Organisms: Saccharomyces cerevisiae
Natural substrates and products: peroxiredoxin-(S-hydroxy-S-oxocysteine) + ATP + R-SH -> peroxiredoxin-(S-hydroxycysteine) + ADP + phosphate + R-S-S-R
Cofactors: ATP; dithiothreitol; thioredoxin
Variants: C106A (mutant, constructed to address questions regarding the catalytic mechanisms and the role of the cysteine residues); C48A (mutant, constructed to address questions regarding the catalytic mechanisms and the role of the cysteine residues); C48A/C106A (mutant, constructed to address questions regarding the catalytic mechanisms and the role of the cysteine residues)
Molecular weight: 15000 Da (Srx monomer, determined by SDS-PAGE)
Names used: Srx; sulfiredoxin

Noh, Y.H.; Baek, J.Y.; Jeong, W.; Rhee, S.G.; Chang, T.S. Sulfiredoxin Translocation into Mitochondria Plays a Crucial Role in Reducing Hyperoxidized Peroxiredoxin III (2009), J. Biol. Chem., 284, 8470-8477.
Organisms: Homo sapiens
Natural substrates and products: peroxiredoxin-(S-hydroxy-S-oxocysteine) + ATP + R-SH -> peroxiredoxin-(S-hydroxycysteine) + ADP + phosphate + R-S-S-R
Cofactors: ATP
Localisation: cytosol (cytosolic Srx is translocated into the mitochondria under oxidative conditions); mitochondrion
Source tissue: A-549 cell; HEK-293 cell; HeLa cell
Variants: C99S (catalytic cysteine mutant)
Cloning: the vectors pcDNA3 and pFLAG-CMV2 are used, a leader sequence is cloned into the N-terminus coding region of Srx
Names used: Srx; sulfiredoxin

Lei, K.; Townsend, D.M.; Tew, K.D. Protein cysteine sulfinic acid reductase (sulfiredoxin) as a regulator of cell proliferation and drug response (2008), Oncogene, 27, 4877-4887.
Organisms: Homo sapiens
Natural substrates and products: peroxiredoxin-(S-hydroxy-S-oxocysteine) + ATP + R-SH -> peroxiredoxin-(S-hydroxycysteine) + ADP + phosphate + R-S-S-R
Substrates and products: promotes the reversal of cysteine modified PTP1B to its reduced and enzymatically active form; reduction of cysteine sulfinic acid to sulfenic acid in proteins subject to oxidative stress
Cofactors: ATP
Expression: up-regulated (oxidative stress and growth factors can markedly upregulate Srx transcript and protein levels)
Source tissue: A-549 cell; HEK-293 cell; MCF-7 cell
Cloning: into the vector pcDNA3
Application: medicine (increased sulfiredoxin has been linked with oncogenic transformation, data support a role for Srx in controlling the phosphorylation status of key regulatory kinases)
Names used: protein cysteine sulfinic acid reductase; Srx; sulfiredoxin

Iglesias-Baena, I.; Barranco-Medina, S.; Lazaro-Payo, A.; Lopez-Jaramillo, F.J.; Sevilla, F.; Lazaro, J.J. Characterization of plant sulfiredoxin and role of sulphinic form of 2-Cys peroxiredoxin (2010), J. Exp. Bot., 61, 1509-1521.
Organisms: Arabidopsis thaliana, Arabidopsis thaliana Columbia
Substrates and products: assay conditions optimization, overview [Arabidopsis thaliana, Arabidopsis thaliana Columbia]; peroxiredoxin-(S-hydroxy-S-oxocysteine) + ATP + 2 DTT -> peroxiredoxin-(S-hydroxycysteine) + ADP + phosphate + DTT disulfide [Arabidopsis thaliana, Arabidopsis thaliana Columbia]; peroxiredoxin-(S-hydroxy-S-oxocysteine) + ATP + 2 GSH -> peroxiredoxin-(S-hydroxycysteine) + ADP + phosphate + G-S-S-G [Arabidopsis thaliana, Arabidopsis thaliana Columbia]; peroxiredoxin-(S-hydroxy-S-oxocysteine) + ATP + 2 thioredoxin -> peroxiredoxin-(S-hydroxycysteine) + ADP + phosphate + thioredoxin disulfide [Arabidopsis thaliana, Arabidopsis thaliana Columbia]
Cofactors: ATP [Arabidopsis thaliana]
Metals and ions: Mg2+ (required) [Arabidopsis thaliana]
KM: kinetic analysis, overview [Arabidopsis thaliana]; 0.029 mM for peroxiredoxin-(S-hydroxy-S-oxocysteine) (pH 7.5, 30°C, saturating ATP, 0.03 mM Srx, 0.04 mM substrate) [Arabidopsis thaliana]; 0.079 mM for peroxiredoxin-(S-hydroxy-S-oxocysteine) (pH 7.5, 30°C, 1 mM ATP, 0.03 mM Srx, saturating substrate concentration) [Arabidopsis thaliana]
kcat: 0.00042 s-1 for peroxiredoxin-(S-hydroxy-S-oxocysteine) (pH 7.5, 30°C, saturating ATP, 0.03 mM Srx, 0.04 mM substrate) [Arabidopsis thaliana]; 0.011 s-1 for peroxiredoxin-(S-hydroxy-S-oxocysteine) (pH 7.5, 30°C, 1 mM ATP, 0.03 mM Srx, saturating substrate concentration) [Arabidopsis thaliana]
Function: physiological function (the antioxidant function of 2-Cys peroxiredoxin, Prx, EC 1.11.1.15, involves the oxidation of its conserved peroxidatic cysteine to sulfinic acid that is recycled by a reductor agent. Sulfiredoxin reduces the sulfinic 2-Cys Prx, Prx-SO2H. The activity of sulfiredoxin is dependent on the concentration of the sulfinic form of Prx and the conserved Srx is capable of regenerating the functionality of both pea and Arabidopsis Prx-SO2H) [Arabidopsis thaliana]
Localisation: chloroplast (Srx possesses a chloroplast transit peptide in the N-terminus) [Arabidopsis thaliana]
Source tissue: leaf [Arabidopsis thaliana]
Variants: C72S (site-directed mutagenesis, the mutant shows decreased activity compared to the wild-type enzyme) [Arabidopsis thaliana]; E76A (site-directed mutagenesis, the mutant shows increased activity compared to the wild-type enzyme) [Arabidopsis thaliana]; K40Q (site-directed mutagenesis, the mutant shows decreased activity compared to the wild-type enzyme) [Arabidopsis thaliana]; construction of a Srx knockout mutant, phenotype, overview [Arabidopsis thaliana]; R28Q (site-directed mutagenesis, the mutant shows decreased activity compared to the wild-type enzyme) [Arabidopsis thaliana]; R28Q/E76A (site-directed mutagenesis, inactive mutant) [Arabidopsis thaliana]
Subunits: x * 13914, immature enzyme, sequence calculation, x * 11546, mature enzyme, sequence calculation [Arabidopsis thaliana]
Molecular weight: 11546 Da (x * 13914, immature enzyme, sequence calculation, x * 11546, mature enzyme, sequence calculation) [Arabidopsis thaliana]; 13914 Da (x * 13914, immature enzyme, sequence calculation, x * 11546, mature enzyme, sequence calculation) [Arabidopsis thaliana]
pH optimum: 7.8 [Arabidopsis thaliana]
Temperature optimum: 30 °C (assay at) [Arabidopsis thaliana]
pI: 9.86 (mature enzyme, sequence calculation) [Arabidopsis thaliana]
Cloning: DNA and amino acid sequence determination and analysis, expression of N-terminally His6-tagged wild-type Srx and mutants in Escherichia coli strain BL21(DE3) [Arabidopsis thaliana]
Purification: recombinant wild-type Srx and mutants to homogeneity from Escherichia coli strain BL21(DE3) by nickel affinity and anion exchange chromatography [Arabidopsis thaliana]
Names used: Srx [Arabidopsis thaliana]

Moon, J.C.; Kim, G.M.; Kim, E.K.; Lee, H.N.; Ha, B.; Lee, S.Y.; Jang, H.H. Reversal of 2-Cys peroxiredoxin oligomerization by sulfiredoxin (2013), Biochem. Biophys. Res. Commun., 432, 291-295.
Organisms: Saccharomyces cerevisiae
Function: physiological function (sulfiredoxin Srx1 reactivates the yeast peroxiredoxin Prx1 peroxidase activity that is inactivated by H2O2, whereas it decreases the chaperone activity enhanced by H2O2. Srx1 dissociates the H2O2-induced high molecular weight Prx1 complex, and the Srx1 Cys84 residue is critical for its dissociation)
Variants: C84S (Srx1 reactivates the yeast Prx1 peroxidase activity that is inactivated by H2O2. Mutant C84S does not induce the reactivation of inactivated Prx1 or dissociation of the high molecular weight Prx1 complex)
Names used: Srx1

Roussel, X.; Boukhenouna, S.; Rahuel-Clermont, S.; Branlant, G. The rate-limiting step of sulfiredoxin is associated with the transfer of the gamma-phosphate of ATP to the sulfinic acid of overoxidized typical 2-Cys peroxiredoxins (2011), FEBS Lett., 585, 574-578.
Organisms: Saccharomyces cerevisiae
Substrates and products: peroxiredoxin-(S-hydroxy-S-oxocysteine) + ATP + 2 R-SH -> peroxiredoxin-(S-hydroxycysteine) + ADP + phosphate + R-S-S-R (the rate-limiting step of the reaction is associated with the chemical process of transfer of the gamma-phosphate of ATP to the sulfinic acid. Two pKapp values of 6.2 and 7.5 of the bell-shaped pH-rate profile correspond to the gamma-phosphate of ATP, and to an acid-base catalyst, respectively); peroxiredoxin-(S-hydroxy-S-oxocysteine) + gamma-S-ATP + 2 R-SH -> peroxiredoxin-(S-hydroxycysteine) + ADP + thiophosphate + R-S-S-R
KM: 0.125 mM for ATP (pH 7.0, 30°C); 0.13 mM for gamma-S-ATP (pH 7.0, 30°C)
kcat: 0.016 s-1 for gamma-S-ATP (wild-type, pH 7.0, 30°C); 0.03 s-1 for ATP (wild-type, pH 7.0, 30°C)

Chi, Y.H.; Kim, S.Y.; Jung, I.J.; Shin, M.R.; Jung, Y.J.; Park, J.H.; Lee, E.S.; Maibam, P.; Kim, K.S.; Park, J.H.; Kim, M.J.; Hwang, G.Y.; Lee, S.Y. Dual functions of Arabidopsis sulfiredoxin: acting as a redox-dependent sulfinic acid reductase and as a redox-independent nuclease enzyme (2012), FEBS Lett., 586, 3493-3499.
Organisms: Arabidopsis thaliana
Substrates and products: enzyme is able to act as a redox-dependent sulfinic acid reductase and as a redox-independent nuclease enzyme. Sulfiredoxin functions as a nuclease enzyme that can use single-stranded and double-stranded DNAs as substrates. The active site of the reductase function of sulfiredoxin is not involved in its nuclease function
Variants: C72S (loss of sulfinate reductase activity, no effect on DNA binding and hydrolizing activities)
Cloning: expression in Escherichia coli

Baek, J.Y.; Han, S.H.; Sung, S.H.; Lee, H.E.; Kim, Y.M.; Noh, Y.H.; Bae, S.H.; Rhee, S.G.; Chang, T.S. Sulfiredoxin protein is critical for redox balance and survival of cells exposed to low steady-state levels of H2O2 (2012), J. Biol. Chem., 287, 81-89.
Organisms: Mus musculus
Protein: Srxn1 (Q9D975)
Function: physiological function (exposure of low steady-state levels ofH2O2 to A-549 or wild-type mouse embryonic fibroblast cells does not lead to any significant change in oxidative injury. Loss-of-function studies using sulfiredoxin-depleted A549 and sulfiredoxin -/- cells demonstrate a dramatic increase in extra- and intracellular H2O2, sulfinic 2-Cys peroxiredoxins, and apoptosis. Concomitant with hyperoxidation of mitochondrial peroxiredoxin Prx III, sulfiredoxin-depleted cells show an activation of mitochondria-mediated apoptotic pathways including mitochondria membrane potential collapse, cytochrome c release, and caspase activation)
Source tissue: A-549 cell; embryonic fibroblast

Iglesias-Baena, I.; Barranco-Medina, S.; Sevilla, F.; Lazaro, J.J. The dual-targeted plant sulfiredoxin retroreduces the sulfinic form of atypical mitochondrial peroxiredoxin (2011), Plant Physiol., 155, 944-955.
Organisms: Arabidopsis thaliana, Pisum sativum
Protein: SRX (Q8GY89) [Arabidopsis thaliana]; Srx (D2KKL9) [Pisum sativum]
Substrates and products: overoxidized human peroxiredoxin V + reduced thioredoxin -> ? + oxidized thioredoxin (Arabidopsis enzyme is able to reduce overoxidized human Prx V) [Arabidopsis thaliana]; sulfinic form of peroxiredoxin IIF + oxidized thioredoxin -> ? + reduced thioredoxin (in mitochondria, sulfiredoxin catalyzes the retroreduction of the inactive sulfinic form of atypical peroxiredoxin IIF using thioredoxin as reducing agent) [Pisum sativum]; sulfinic form of peroxiredoxin IIF + reduced thioredoxin -> ? + oxidized thioredoxin (in mitochondria, sulfiredoxin catalyzes the retroreduction of the inactive sulfinic form of atypical peroxiredoxin IIF using thioredoxin as reducing agent) [Arabidopsis thaliana]
Localisation: mitochondrion (dual localization to plastid and mitochondrion, in line with the prediction of a signal peptide for dual targeting. In mitochondria, enzyme interacts with peroxiredoxin IIF and thioredon. Sulfiredoxin catalyzes the retroreduction of the inactive sulfinic form of atypical Prx IIF using thioredoxin as reducing agent) [Pisum sativum]; mitochondrion (dual localization to plastid and mitochondrion, in line with the prediction of a signal peptide for dual targeting. In mitochondria, enzyme interacts with peroxiredoxin IIF and thioredoxin. Sulfiredoxin catalyzes the retroreduction of the inactive sulfinic form of atypical Prx IIF using thioredoxin as reducing agent) [Arabidopsis thaliana]; plastid (dual localization to plastid and mitochondrion, in line with the prediction of a signal peptide for dual targeting) [Arabidopsis thaliana, Pisum sativum]
Names used: Srx [Arabidopsis thaliana, Pisum sativum]; sulfiredoxin [Arabidopsis thaliana, Pisum sativum]

Shi, S.; Guo, Y.; Lou, Y.; Li, Q.; Cai, X.; Zhong, X.; Li, H. Sulfiredoxin involved in the protection of peroxiredoxins against hyperoxidation in the early hyperglycaemia (2017), Exp. Cell Res., 352, 273-280 .
Organisms: Rattus norvegicus
Inhibitors (-): 1,9-pyrazoloanthrone; N-acetylcysteine
Function: physiological function (enzyme induction is the pivotal compensatory protection mechanism against oxidative stress in diabetes or hyperglycaemia)
Expression: up-regulated (high glucose induces enzyme expression)
Source tissue: cardiomyocyte; H9c2 cell; heart
Names used: Srx

Rhee, S.G.; Kil, I.S. Mitochondrial H2O2 signaling is controlled by the concerted action of peroxiredoxin III and sulfiredoxin Linking mitochondrial function to circadian rhythm (2016), Free Radic. Biol. Med., 99, 120-127 .
Organisms: Mus musculus
Natural substrates and products: peroxiredoxin-(S-hydroxy-S-oxocysteine) + ATP + 2 thioredoxin -> peroxiredoxin-(S-hydroxycysteine) + ADP + phosphate + thioredoxin disulfide
Substrates and products: peroxiredoxin III-(S-hydroxy-S-oxocysteine) + ATP + GSH -> peroxiredoxin III-(S-hydroxycysteine) + ADP + phosphate + GSSG
Function: physiological function (mitochondrial H2O2 signaling is controlled by the concerted action of peroxiredoxin III and sulfiredoxin)
Localisation: mitochondrion
Source tissue: adrenal gland; brown adipose tissue; heart
Names used: Srx

Calderon, A.; Lazaro-Payo, A.; Iglesias-Baena, I.; Camejo, D.; Lazaro, J.J.; Sevilla, F.; Jimenez, A. Glutathionylation of pea chloroplast 2-Cys Prx and mitochondrial Prx IIF affects their structure and peroxidase activity and sulfiredoxin deglutathionylates only the 2-Cys Prx (2017), Front. Plant Sci., 8, 118 .
Organisms: Pisum sativum
Protein: cultivar Lincoln
Substrates and products: 2-Cys peroxiredoxin-(S-hydroxy-S-oxocysteine) + ATP + GSH -> 2-Cys peroxiredoxin-(S-hydroxycysteine) + ADP + phosphate + GSSG; peroxiredoxin IIF-(S-hydroxy-S-oxocysteine) + ATP + GSH -> peroxiredoxin IIF-(S-hydroxycysteine) + ADP + phosphate + GSSG
Cloning: expressed in Escherichia coli BL21(DE3) cells
Names used: Srx

Sevilla, F.; Camejo, D.; Ortiz-Espin, A.; Calderon, A.; Lazaro, J.J.; Jimenez, A. The thioredoxin/peroxiredoxin/sulfiredoxin system current overview on its redox function in plants and regulation by reactive oxygen and nitrogen species (2015), J. Exp. Bot., 66, 2945-2955 .
Organisms: Arabidopsis thaliana
Natural substrates and products: peroxiredoxin-(S-hydroxy-S-oxocysteine) + ATP + 2 thioredoxin -> peroxiredoxin-(S-hydroxycysteine) + ADP + phosphate + thioredoxin disulfide
Localisation: chloroplast; mitochondrion
Names used: Srx